# C1x-C1y:*-C1x:C1x+N2y-C1x+N1y; C2x-C1y:*-C1x:C1x+N2y-C1x+N1y; N2y-N1y:*-*:C1a+C1x+C2x-C1a+C1y+C1y
KEGG reaction class RC02185 (atom-type changes at the reaction centre, the different atoms and the matched atoms)

Substrate-product pairs:
* Tropinone / 1-Methylpyrrolinium

Reactions:
* 1-Methylpyrrolinium <=> Tropinone (R08431)
